Pathway: lipid IV(A) biosynthesis
Organism: Aeromonas salmonicida (strain A449)

Class: Glycolipid biosynthesis

Sub-pathway: lipid IV(A) from (3R)-3-hydroxytetradecanoyl-[acyl-carrier-protein] and UDP-N-acetyl-alpha-D-glucosamine
Step 1 of 6: Acyl-[acyl-carrier-protein]--UDP-N-acetylglucosamine O-acyltransferase, gene lpxA (ASA_3148), UniProt A4SQH0, EC 2.3.1.129
  a (3R)-hydroxyacyl-[ACP] + UDP-N-acetyl-alpha-D-glucosamine = a UDP-3-O-[(3R)-3-hydroxyacyl]-N-acetyl-alpha-D-glucosamine + holo-[ACP] [RHEA:67812]
  Location: Cytoplasm
  Evidence for the pathway: by sequence model
Step 2 of 6: UDP-3-O-acyl-N-acetylglucosamine deacetylase, gene lpxC (ASA_0403), UniProt A4SI61, EC 3.5.1.108
  a UDP-3-O-[(3R)-3-hydroxyacyl]-N-acetyl-alpha-D-glucosamine + H2O = a UDP-3-O-[(3R)-3-hydroxyacyl]-alpha-D-glucosamine + acetate [RHEA:67816]
  Cofactors: Zn(2+)
  Function: Catalyzes the hydrolysis of UDP-3-O-myristoyl-N-acetylglucosamine to form UDP-3-O-myristoylglucosamine and acetate, the committed step in lipid A biosynthesis.
  Evidence for the pathway: by sequence model
Step 4 of 6: UDP-2,3-diacylglucosamine hydrolase, gene lpxH (ASA_1612), UniProt A4SLC4, EC 3.6.1.54
  UDP-2-N,3-O-bis[(3R)-3-hydroxytetradecanoyl]-alpha-D-glucosamine + H2O = 2-N,3-O-bis[(3R)-3-hydroxytetradecanoyl]-alpha-D-glucosaminyl 1-phosphate + UMP + 2 H(+) [RHEA:25213]
  Cofactors: Mn(2+)
  Location: Cell inner membrane; Peripheral membrane protein; Cytoplasmic side
  Evidence for the pathway: by sequence model
Step 6 of 6: Tetraacyldisaccharide 4'-kinase, gene lpxK (ASA_1552), UniProt A4SL68, EC 2.7.1.130
  a lipid A disaccharide + ATP = a lipid IVA + ADP + H(+) [RHEA:67840]
  Function: Transfers the gamma-phosphate of ATP to the 4'-position of a tetraacyldisaccharide 1-phosphate intermediate (termed DS-1-P) to form tetraacyldisaccharide 1,4'-bis-phosphate (lipid IVA).
  Evidence for the pathway: by sequence model
